Possible Homo sapiens genes, matched automatically to the figure's text: HMGB1, MYD88, MKKS

Caption: How TBI altered calcium dependent PLC pathways, oxygen species scavenging system and p53 signalling.
Paper: What Happens in TBI? A Wide Talk on Animal Models and Future Perspective. Satyabrata Kundu, et al. Curr Neuropharmacol. 2023 Apr 12;21(5). PMC10286592, F1
Pathway figure: How TBI altered calcium dependent PLC pathways, oxygen species scavenging system and p53 signalling
